Pathway figure: Gain of function Beta-catenin in the uterine mesenchyme leads to impaired implantation and decidualization
Paper: Gain of function β-catenin in the uterine mesenchyme leads to impaired implantation and decidualization. Amanda L. Patterson, et al. J Endocrinol. ;233(1):119-130. PMC5436143, F6
Possible Homo sapiens genes, matched automatically to the figure's text: LIF, LIFR, PGR, IHH, PTCH1, BMP2, WNT4

Caption: Estradiol signals through its receptor, ERα, in the glandular epithelium (GE) to induce LIF expression. LIF signals through its receptor, LIFR, in the luminal epithelium (LE) to activate ERK and JAK/STAT signaling. ERK signaling in concert with progesterone signaling through PR induces expression of IHH in the LE. IHH signals through PTCH1 in the stroma (ST) to up regulate the COUP-TFII-BMP2-WNT4 pathway. WNT4 may then signal through β-catenin to regulate decidualization. GOF β-catenin perturbs this pathway presumably by regulating expression of an unknown factor that signals to the LE to affect phosphorylation of STAT3 leading to altered expression of junctional remodeling factors and impaired embryo implantation and decidualization. Black lettering, un-altered expression; red lettering, altered expression/function.
